Organisms with evidence: Saccharomyces cerevisiae, Homo sapiens, Arabidopsis thaliana, Bacillus subtilis, Pseudomonas aeruginosa, Escherichia coli str. K-12 substr. MG1655, Mycobacterium tuberculosis H37Rv, Bifidobacterium longum, Lactococcus lactis, Solanum tuberosum, Yersinia enterocolitica (type O:8), Saccharopolyspora spinosa, Haloferax volcanii, Streptomyces antibioticus, Saccharopolyspora erythraea NRRL 2338, Escherichia coli, Streptomyces sp. KCTC 0041BP, Aneurinibacillus thermoaerophilus, Streptomyces venezuelae, Actinoalloteichus caeruleus, Streptomyces argillaceus, Streptomyces ravidus, Streptomyces fradiae, Streptomyces peucetius subsp. caesius, Sulfurisphaera tokodaii, Micromonospora megalomicea, Streptomyces venezuelae ATCC 10712
Source: MetaCyc

Reaction steps:
1. D-glucopyranose 6-phosphate <=> α-D-glucopyranose 1-phosphate (EC 5.4.2.2)
   enzyme: phosphoglucomutase [Saccharomyces cerevisiae], encoded by PGM2 (YMR105C); inhibited by Li+
   enzyme: phosphoglucomutase [Homo sapiens], encoded by PGM2 (MSTP006)
   enzyme: phosphoglucomutase [Arabidopsis thaliana], encoded by PGM (At5g51820)
   enzyme: phosphoglucomutase [Saccharomyces cerevisiae], encoded by PGM1 (YKL127W)
   enzyme: α-phosphoglucomutase [Bacillus subtilis], encoded by pgcA (BSU09310)
   enzyme: phosphoglucomutase [Pseudomonas aeruginosa], encoded by algC (PA5322); cofactors: Mg2+
   enzyme: α-phosphoglucomutase, gene not recorded (protein StpPGM)
   enzyme: phosphoglucomutase [Homo sapiens], encoded by PGM2 (MSTP006); activated by Mg2+ (allosteric)
   enzyme: phosphoglucomutase [Escherichia coli], encoded by pgm (b0688); cofactors: Mg2+; activated by α-glucose 1,6-bisphosphate, L-cysteine; inhibited by acetyl-CoA (noncompetitive), GTP (noncompetitive), Be2+, p-chloromercuribenzoate, α-glucose 1,6-bisphosphate (competitive), Mn2+, Fe2+, dTDP (noncompetitive), α-D-glucopyranose 1-phosphate (competitive), Cu+, coenzyme A (noncompetitive), Al3+; located in cytosol
   enzyme: phosphoglucomutase [Mycobacterium tuberculosis], encoded by pgmA (I6Y2G3); inhibited by β-D-fructose 2,6-bisphosphate (competitive); located in cytosol
   enzyme: phosphoglucomutase [Homo sapiens], encoded by PGM1 (P36871); cofactors: Mg2+; located in cytoplasm
   enzyme: phosphoglucomutase [Bifidobacterium longum], encoded by pgmA
   enzyme: phosphoglucomutase [Lactococcus lactis], encoded by pgmA
   enzyme: phosphoglucomutase [Solanum tuberosum], encoded by pgm II
   enzyme: phosphoglucomutase [Yersinia enterocolitica (type O:8)], encoded by pgm (A1JQP9)
2. dTTP + α-D-glucopyranose 1-phosphate + H+ => dTDP-α-D-glucose + diphosphate (EC 2.7.7.24)
   enzyme: dTDP-glucose pyrophosphorylase [Escherichia coli], encoded by rffH (b3789); located in cytosol
   enzyme: glucose-1-phosphate thymidylyltransferase [Saccharopolyspora spinosa], encoded by gtt (Q93EK1)
   enzyme: glucose-1-phosphate thymidylyltransferase [Haloferax volcanii], encoded by agl11 (HVO_2057)
   enzyme: glucose-1-phosphate thymidylyltransferase [Streptomyces antibioticus], encoded by oleS (Q9RR29)
   enzyme: glucose-1-phosphate thymidylyltransferase [Saccharopolyspora erythraea], encoded by rfbA (A4FPS2)
   enzyme: glucose-1-phosphate thymidylyltransferase [Escherichia coli], encoded by rmlA (Q6E7F3)
   enzyme: glucose-1-phosphate thymidylyltransferase [Streptomyces sp. KCTC 0041BP], encoded by gerD (Q331R2)
   enzyme: glucose-1-phosphate thymidylyltransferase [Aneurinibacillus thermoaerophilus], encoded by rmlA (Q6T1W3)
   enzyme: glucose-1-phosphate thymidylyltransferase [Streptomyces venezuelae], encoded by desIII (Q9ZGH2), jadQ
   enzyme: glucose-1-phosphate thymidylyltransferase [Actinoalloteichus caeruleus], encoded by novV (Q9L9E6)
   enzyme: dTDP-glucose pyrophosphorylase [Escherichia coli], encoded by rfbA (b2039); cofactors: Mg2+; inhibited by UDP-D-glucose (competitive), diphosphate, dTDP-β-L-rhamnose, dTDP-α-D-glucose; located in cytosol
   enzyme: glucose-1-phosphate thymidylyltransferase, gene not recorded
   enzyme: glucose-1-phosphate thymidylyltransferase [Streptomyces argillaceus], encoded by mtmD (Q194R4)
   enzyme: glucose-1-phosphate thymidylyltransferase [Streptomyces ravidus], encoded by ravd (D1H0J0)
   enzyme: glucose-1-phosphate thymidylyltransferase [Streptomyces fradiae], encoded by tylA1 (Q54143)
   enzyme: glucose-1-phosphate thymidylyltransferase [Streptomyces peucetius subsp. caesius], encoded by dnmL (C6K8M0)
   enzyme: glucose-1-phosphate thymidylyltransferase [Sulfolobus tokodaii], encoded by ST0452 (STK_04520); cofactors: Mg2+
   enzyme: glucose-1-phosphate thymidylyltransferase [Micromonospora megalomicea], encoded by megL
3. dTDP-α-D-glucose => H2O + dTDP-4-dehydro-6-deoxy-α-D-glucopyranose (EC 4.2.1.46)
   enzyme: dTDP-glucose 4,6-dehydratase [Streptomyces sp. KCTC 0041BP], encoded by gerE (Q331R3); cofactors: NAD+
   enzyme: dTDP-glucose 4,6-dehydratase [Escherichia coli], encoded by rmlB (Q6E7F4)
   enzyme: dTDP-glucose 4,6-dehydratase [Aneurinibacillus thermoaerophilus], encoded by rmlB (Q6T1W2)
   enzyme: dTDP-glucose 4,6-dehydratase [Streptomyces venezuelae], encoded by desIV (Q9ZGH3), jadT (Q939Q5)
   enzyme: dTDP-glucose 4,6-dehydratase [Actinoalloteichus caeruleus], encoded by novT (Q9L9E8)
   enzyme: dTDP-glucose 4,6-dehydratase, gene not recorded
   enzyme: dTDP-glucose 4,6-dehydratase [Streptomyces fradiae], encoded by tylA2 (Q54144)
   enzyme: dTDP-glucose 4,6-dehydratase [Escherichia coli], encoded by rfbB (b2041); cofactors: NAD+; inhibited by R'C(R)SH, dTDP-6-deoxy-α-D-glucose (competitive); located in cytosol
   enzyme: dTDP-glucose 4,6-dehydratase [Streptomyces argillaceus], encoded by mtmE (Q194R3)
   enzyme: dTDP-D-glucose 4,6-dehydratase [Streptomyces peucetius subsp. caesius], encoded by dnmM (Q9R5L1); cofactors: NAD+
   enzyme: dTDP-glucose 4,6-dehydratase [Streptomyces ravidus], encoded by ravE (D1H0J1); cofactors: NAD+
   enzyme: dTDP-glucose 4,6-dehydratase [Streptomyces antibioticus], encoded by oleE (Q9RR28)
   enzyme: dTDP-glucose-4,6-dehydratase [Haloferax volcanii], encoded by agl12 (HVO_2059)
   enzyme: dTDP-glucose 4,6-dehydratase [Saccharopolyspora erythraea], encoded by gdh (Q54116); cofactors: NAD+; inhibited by dTTP (competitive), dTDP (competitive)
   enzyme: dTDP-glucose 4,6-dehydratase [Escherichia coli], encoded by rffG (b3788); cofactors: NAD+; located in cytosol
   enzyme: dTDP-glucose 4,6-dehydratase [Saccharopolyspora spinosa], encoded by gdh (Q93EK0); activated by NAD+
   enzyme: dTDP-glucose 4,6-dehydratase [Micromonospora megalomicea], encoded by megM
4. dTDP-4-dehydro-6-deoxy-α-D-glucopyranose => dTDP-4-dehydro-β-L-rhamnose (EC 5.1.3.13)
   enzyme: dTDP-4-dehydrorhamnose 3,5-epimerase [Escherichia coli], encoded by rfbC (b2038); located in cytosol
   enzyme: dTDP-4-dehydrorhamnose 3,5-epimerase [Streptomyces peucetius subsp. caesius], encoded by dnmU (O33707)
   enzyme: dTDP-4-keto-6-deoxyglucose 3,5-epimerase [Saccharopolyspora spinosa], encoded by epi (Q93EK2)
   enzyme: dTDP-4-dehydro-6-deoxy-glucose-3,5-epimerase [Haloferax volcanii], encoded by agl13 (HVO_2056)
   enzyme: dTDP-α-L-rhamnose synthase [Arabidopsis thaliana], encoded by UER1 (At1g63000)
   enzyme: dTDP-4-dehydro-6-deoxy-α-D-glucose 3,5-epimerase [Actinoalloteichus caeruleus], encoded by novW (Q9L9E5)
5. dTDP-4-dehydro-β-L-rhamnose + NADPH + H+ <=> dTDP-β-L-rhamnose + NADP+ (EC 1.1.1.133)
   enzyme: dTDP-α-L-rhamnose synthase [Arabidopsis thaliana], encoded by UER1 (At1g63000)
   enzyme: dTDP-4-dehydrorhamnose reductase [Haloferax volcanii], encoded by agl14 (HVO_2058)
   enzyme: dTDP-4-dehydrorhamnose reductase [Saccharopolyspora spinosa], encoded by kre (Q93EJ9)

Genes (47): PGM2, PGM, PGM1, pgcA, algC, pgm, pgmA, pgm II, rffH, gtt, agl11, oleS, rfbA, rmlA, gerD, desIII, novV, mtmD, ravd, tylA1, dnmL, ST0452, megL, jadQ, gerE, rmlB, desIV, novT, tylA2, rfbB, jadT, mtmE, dnmM, ravE, oleE, agl12, gdh, rffG, megM, rfbC, dnmU, epi, agl13, UER1, novW, agl14, kre

The pathway described above is: dTDP-β-L-rhamnose biosynthesis

Identifier: DTDPRHAMSYN-PWY
Synonyms: dTDP-β-L-rhamnose biosynthesis
Pathway class: dTDP-sugar Biosynthesis
Part of: O-antigen building blocks biosynthesis (E. coli); superpathway of mycolyl-arabinogalactan-peptidoglycan complex biosynthesis; superpathway of dTDP-glucose-derived O-antigen building blocks biosynthesis
Expected taxonomic range: Eukaryota; Archaea; Bacteria
